Pathway: mRNA capping
Organism: Rice dwarf virus (isolate Fujian) (RDV)

Class: mRNA processing

Member: Putative mRNA-capping enzyme P5, UniProt Q85437, EC 2.7.7.50
  a 5'-end diphospho-ribonucleoside in mRNA + GTP + H(+) = a 5'-end (5'-triphosphoguanosine)-ribonucleoside in mRNA + diphosphate [RHEA:67012]
  Location: Virion. Host cytoplasm
  Function: Enzyme involved in mRNA capping (Potential). Binds to GTP and might have guanylyltransferase activity. Together with the RNA-directed RNA polymerase P1 and protein P7, forms an transcriptional complex positioned near the channels situated at each of the five-fold vertices of the core (Probable).
